Candidate Homo sapiens genes, from OCR of the figure and alias matching: MIP, GLI3, CLTB

Caption: Common synthesis pathway: sphingolipid synthesis begins in the endoplasmic reticulum in both yeast and mammals. Acyl-CoA is condensed with serine to form 3-ketohydrosphingosine, which is further reduced to DHS. C-26 fatty acid is transferred to DHS in order to yield dihydroceramide. In yeast, DHS is hydroxylated to PHS, which is attached to a C-26 fatty acid in order to synthesize phytoceramide. Dihydroceramide can also be hydroxylated to phytoceramide. Phosphorylinositol is transferred to phytoceramide in order to produce IPC, which is mannosylated to MIPC. Another phosphorylinositol group is added to MIPC in order to yield M(IP)2C. In mammals, DHS is N-acetylated to dihydroceramide, which is converted to ceramide. Different polar groups are added to the ceramide backbone in order to synthesize complex sphingolipids, including phosphorylcholine for producing sphingomyelin and galactose and glucose for synthesizing galactosylceramide and glucosylceramide, respectively. Glucosylceramide and galactosylcermaide can be modified by the addition of sugars such as fucose, galactose, sialic acid, N-acetylglucosamine and N-acetylgalactosamine in order to produce several glycosphingolipids. Common cleavage pathway: complex sphingolipids are catabolized to ceramide, which is cleaved to LCBs. LCBs are phosphorylated in order to form long-chain base phosphates, which are dephosphorylated to LCBs or further cleaved to fatty aldehyde and phosphatidylethanolamine. In mammals, ceramide is phosphorylated to C1P. In yeast, Rsb1 transports sphingosine bases from the cytoplasmic side to the extracytoplasmic side of the membrane.C1P: Ceramide-1-phosphate; CoA: Coenzyme A; DHS: Dihydrosphingosine; IPC: Inositol phosphorylceramide; LCB: Long-chain base; M(IP)2C: Mannosyl(inositolphosphoryl)2 ceramide; MIPC: Mannoyl-inositol phosphorylceramide; PHS: Phytosphingosine.
Paper: Harnessing the power of yeast to elucidate the role of sphingolipids in metabolic and signaling processes pertinent to psychiatric disorders. Shyamalagauri Jadhav, et al. Clin Lipidol. ;9(5):533-551. PMC4350446, F2
Pathway figure: Harnessing the power of yeast to elucidate the role of sphingolipids in metabolic and signaling processes pertinent to psychiatric disorders
